Phospholipid metabolism in Marinobacter nauticus (strain ATCC 700491 / DSM 11845 / VT8) (Marinobacter aquaeolei)

Class: Lipid metabolism

Member: Phosphate acyltransferase, gene plsX (Maqu_1869), UniProt A1U1T2, EC 2.3.1.274
  a fatty acyl-[ACP] + phosphate = an acyl phosphate + holo-[ACP] [RHEA:42292]
  Location: Cytoplasm
  Function: Catalyzes the reversible formation of acyl-phosphate (acyl-PO(4)) from acyl-[acyl-carrier-protein] (acyl-ACP). This enzyme utilizes acyl-ACP as fatty acyl donor, but not acyl-CoA.
  Evidence for the pathway: by sequence model
